MNXR148341: acetyl-CoA:2-arylethylamine N-acetyltransferase

Reaction: acetyl-CoA + 2-Arylethylamine = an N-acetyl-2-arylethylamine + CoA
Not balanced or not checked.
Compounds:
- acetyl-CoA (MNXM1104266; chebi:57288), C23H34N7O17P3S, charge -4, SMILES CC(=O)SCCNC(=O)CCNC(=O)[C@H](O)C(C)(C)COP(=O)([O-])OP(=O)([O-])OC[C@H]1O[C@@H](N2C=NC3=C2N=CN=C3N)[C@H](O)[C@@H]1OP(=O)([O-])[O-]
- 2-Arylethylamine (MNXM734588; seedM:cpd14481), C2H7N*, charge 1, SMILES [*]CC[NH3+]
- an N-acetyl-2-arylethylamine (MNXM5832; chebi:55469), C4H8NO*, charge 0, SMILES [*]CCNC(C)=O
- CoA (MNXM727276; chebi:57287), C21H32N7O16P3S, charge -4, SMILES CC(C)(COP(=O)([O-])OP(=O)([O-])OC[C@H]1O[C@@H](N2C=NC3=C2N=CN=C3N)[C@H](O)[C@@H]1OP(=O)([O-])[O-])[C@@H](O)C(=O)NCCC(=O)NCCS
EC numbers: 2.3.1.87 (aralkylamine N-acetyltransferase)

The same reaction in each source database:
- ModelSEED rxn06476 (acetyl-CoA:2-arylethylamine N-acetyltransferase; R03760): Acetyl-CoA + 2-Arylethylamine = CoA + H+ + N-Acetyl-2-arylethylamine
